MNXR150980: palmitoyl-CoA 14-(E/Z)-desaturase

Reaction: hexadecanoyl-CoA + 2 a reduced b-type cytochrome + O2 = (14Z)-hexadecenoyl-CoA + 2 an oxidized b-type cytochrome + 2 H2O
Not balanced or not checked.
EC numbers: 1.14.19.32 (palmitoyl-CoA 14-(E/Z)-desaturase)

The same reaction in each source database:
- MetaCyc RXN-16231: palmitoyl-CoA + 2 a ferrocytochrome b5 + dioxygen + 2 H+ => (14Z)-hexadec-14-enoyl-CoA + 2 a ferricytochrome b5 + 2 H2O
